Candidate Homo sapiens genes, from OCR of the figure and alias matching: TLR4, MAL, IRF1, SOCS1, IRF3
Candidate Mus musculus genes, from OCR of the figure and alias matching: Ifna, Mal, Irf1, Socs1, Irf3

Caption: A. In AdV-infected macrophages STAT1 activation, IFNβ production and MxA mRNA levels were enhanced. In AdV-SOCS1-infected cells relative to AdV-GFP-infected cells there was reduced IRF1 mRNA, IFNβ mRNA, STAT1 phosphorylation and reduced MxA mRNA levels, highlighting the capacity of SOCS1 to control AdV-mediated signaling. B. TLR4 signals via an early MyD88-dependent and a late MyD88-independent, TRIF-dependent pathway. The rapid production of TNFα following receptor activation (+ LPS early) can be attributed to the amplification of signals through the NFκB pathway with NFκB transcriptional activity driving the expression of proinflammatory genes. The sustained production of TNFα, in response to TLR4 activation (+LPS late), reflects the co-operative actions of the MyD88-dependent and MyD88-independent pathways. Recruitment of the adaptors TRIF and TRAM initiate the dimerization and translocation of IRF3 which regulates the production of type I IFN. IFNβ binds to and activates its receptor, IFNAR leading to the activation and nuclear translocation of STAT1 which may drive the expression of both IFN-inducible and pro-inflammatory genes. In addition, TRAF6 recruitment contributes to NFκB activation. Further, cross-talk between the IFN and NFκB pathways is proposed with both known and unknown targets of SOCS1 indicated.
Paper: SOCS1 regulates the IFN but not NFκB pathway in TLR-stimulated human monocytes and macrophages. Cecilia M Prêle, et al. J Immunol. ;181(11):8018-8026. PMC3430718, F7
Pathway figure: SOCS1 regulates the IFN but not NFKB pathway in TLR-stimulated human monocytes and macrophages
